Curated chemical-gene interactions, Comparative Toxicogenomics Database
Organism: Rattus norvegicus

The compound metabolite binds to protein:
- Alb, Mdh1 (PMID 23106769)

Interactions in context:
- the compound metabolite binds to and results in decreased activity of ALDH2 protein (PMID 23106769)
- the compound metabolite binds to and results in decreased activity of ATP5PD protein (PMID 23106769)

Compound: menthofuran (MeSH C054487)
